Mitomycin Drug Metabolism Action Pathway (PW144433)

Organism: Homo sapiens
Category: Drug Action

Compounds and other labels in the diagram
Mitomycin